Valine--tRNA ligase (gene VARS, UniProt P26640, HMDBP00651, locus 6p21.3); also called Protein G7a, ValRS, Valine--tRNA ligase, Valyl-tRNA synthetase

Organism: Homo sapiens
Type: enzyme
EC: 6.1.1.9
General function: Involved in nucleotide binding
Domains: Anticodon_1 (PF08264), tRNA-synt_1 (PF00133), GST_C (PF00043), GST_N (PF02798)

Reactions
reaction R03665 (experimental data)

Pathways
Aminoacyl-tRNA biosynthesis (map00970)

Associated metabolites
L-Valine (PMID 17095543, 15710393); Adenosine monophosphate; Pyrophosphate; Adenosine triphosphate; Phosphate

Gene Ontology
Biological process: regulation of translational fidelity; tRNA aminoacylation for protein translation; translational elongation; valyl-tRNA aminoacylation
Cellular component: cytosol; mitochondrion
Component: cell part; intracellular part; cytoplasm
Function: binding; nucleotide binding; catalytic activity; nucleoside binding; purine nucleoside binding; adenyl nucleotide binding; adenyl ribonucleotide binding; atp binding; ligase activity; ligase activity, forming carbon-oxygen bonds; ligase activity, forming aminoacyl-trna and related compounds; aminoacyl-trna ligase activity; valine-trna ligase activity
Molecular function: ATP binding; aminoacyl-tRNA editing activity; valine-tRNA ligase activity
Process: metabolic process; biosynthetic process; macromolecule metabolic process; cellular macromolecule metabolic process; rna metabolic process; ncrna metabolic process; trna metabolic process; trna aminoacylation; trna aminoacylation for protein translation; macromolecule biosynthetic process; cellular macromolecule biosynthetic process; translation; valyl-trna aminoacylation

References
PMID 14574404, PMID 15489334, PMID 19608861, PMID 18083107, PMID 14656967, PMID 1898367, PMID 8428657